AMPK structure, activation pathways, and isoform-specific functions in cardiomyocytes
Targeting the AMPK Pathway with Natural Products for Heart Failure: A Systematic Review of Preclinical Evidence. Xiaoxiao Huang, et al. Biomedicines. 2026 Apr;14(4). PMC13113167, F2

Schematic illustration of AMPK structure, activation pathways, and isoform-specific functions in cardiomyocytes. For detailed description, see Section 3.3.1. Created in BioRender. Peng, S. (2026) https://BioRender.com/0u9olfy (accessed on 13 March 2026)
